Relations of Homo sapiens IDH2 in HumanCyc, through Pathway Commons
The pairs below are inferred automatically from reactions and complexes. Any citations are for those, not for the pair itself.

IDH2 catalyses a step that follows the step catalysed by ACO1 [PMID 11969, 2172968, 8087205, 8187868, 9866202, 12234803 and 1 more]; ACO2 [PMID 11969, 1052766, 1946331, 8087205, 8187868, 9630632 and 13 more].
IDH2 catalyses a step that precedes the step catalysed by AADAT [PMID 11969, 11278619, 12126930, 12207025, 13069505, 14832224 and 6 more]; AASS [PMID 11969, 235294, 1169916, 6434529, 10775527, 11278619 and 5 more]; ABAT [PMID 11969, 7721088, 7851425, 8187868, 9866202, 10407778 and 10 more]; ADHFE1 [PMID 11969, 3182820, 11278619, 12207025, 14832224, 16435184 and 3 more]; ALKBH1 [PMID 11969]; ALKBH3 [PMID 11969]; ALKBH4 [PMID 11969]; ALKBH5 [PMID 11969]; ALKBH7 [PMID 11969]; ASPH [PMID 11969]; BBOX1 [PMID 11969, 319948, 894284, 3003502, 4436326, 5114531 and 1 more]; BCAT1 [PMID 11969, 319948, 894284, 3003502, 4436326, 5114531 and 2 more]; BCAT2 [PMID 11969, 6933702, 8187868, 9165094, 9866202, 11170829 and 10 more]; CISD1 [PMID 11969, 36194135]; FTO [PMID 11969]; GOT1 [PMID 11969, 319948, 894284, 2225456, 3003502, 3346220 and 7 more]; GOT1L1 [PMID 11969]; GOT2 [PMID 11969, 754189, 1973834, 3346220, 6930651, 8187868 and 16 more]; GPT [PMID 11969, 319948, 894284, 1931970, 3003502, 4436326 and 4 more]; GPT2 [PMID 11969, 319948, 894284, 3003502, 4436326, 5114531 and 10 more]; JMJD7 [PMID 11969, 29915238]; KDM3A [PMID 11969, 16603237, 27337104]; KDM5C [PMID 11969, 27337104]; KDM6B [PMID 11969, 27337104]; KDM8 [PMID 11969].
IDH2 catalyses a step that precedes the step catalysed by KYAT1 [PMID 11969, 319948, 894284, 3003502, 4436326, 5114531 and 6 more]; KYAT3 [PMID 11969]; PHYH [PMID 11969, 8954107, 9326940, 9565335, 9866202, 10767344 and 2 more]; PSAT1 [PMID 11969, 12633500]; RIOX1 [PMID 11969, 23103944]; RIOX2 [PMID 11969, 23103944]; TAT [PMID 11969, 1973834, 6128088, 7999802, 8187868, 9866202 and 2 more]; TET1 [PMID 11969, 20639862, 21817016]; TMLHE [PMID 11969, 319948, 627563, 894284, 3003502, 4436326 and 10 more]; TYW5 [PMID 11969, 20972222].
IDH2 controls consumption of D-threo-isocitrate(3-) [PMID 11969, 11278619, 12207025, 14832224, 18806796, 18914071 and 1 more].
IDH2 controls production of 2-oxoglutarate(2-) [PMID 11969, 319948, 894284, 3003502, 4436326, 5114531 and 10 more].